an N-acyl-sphingoid base (cpd41186) in ModelSEED biochemistry

formula C4H7NO3R2, charge 0; SMILES *C(=O)N[C@@H](CO)[C@@H](*)O

Synonyms: N-acyl-D-erythro-sphingoid base; N-acylsphingoids

ChEBI 83273

Formed in:
- H2O + an oligoglycosyl-(1->4)-beta-D-glucosyl-(1<->1)-ceramide <=> Oligoglycosylglucose + an N-acyl-sphingoid base (rxn49471)
- H2O + a D-galactosylceramide <=> Galactose + an N-acyl-sphingoid base (rxn51726)
- H2O + an N-(acyl)-sphingosylphosphocholine <=> H+ + Phosphocholine + an N-acyl-sphingoid base (rxn52057)
- H2O + an N-acylsphingoid base 1-phosphate <=> Phosphate + an N-acyl-sphingoid base (rxn53036)
- C26-CoA + Sphingoids <=> CoA + H+ + an N-acyl-sphingoid base (rxn53496)
- H2O + an inositol-1-phosphoceramide <=> H+ + Inositol 1-phosphate + an N-acyl-sphingoid base (rxn53947)
- H2O + a mannosylinositol-1-phospho-N-acyl-sphingoid base <=> H+ + mannose-1D-myo-inositol 1-phosphate + an N-acyl-sphingoid base (rxn53948)
- H2O + ganglioside GM3 <=> N-acetyl-alpha-neuraminosyl-(2->3)-beta-D-galactosyl-(1->4)-D-glucose + an N-acyl-sphingoid base (rxn55887)
- H2O + ganglioside GM1 <=> beta-D-Gal-(1->3)-beta-D-GalNAc-(1->4)-[alpha-Neu5Ac-(2->3)]-beta-D-Gal-(1->4)-D-Glc + an N-acyl-sphingoid base (rxn55888)
- H2O + ganglioside Fuc-GM1 <=> alpha-Fuc-(1->2)-beta-Gal-(1->3)-beta-GalNAc-(1->4)-[alpha-Neu5Ac-(2->3)]-beta-Gal-(1->4)-Glc + an N-acyl-sphingoid base (rxn55889)
- H2O + beta-D-galactosyl-(1->4)-beta-D-glucosyl-(1<->1)-ceramide <=> LACT + an N-acyl-sphingoid base (rxn55890)
- H2O + Galactosylgloboside <=> beta-D-Gal-(1->3)-beta-D-GalNAc-(1->3)-alpha-D-Gal-(1->4)-beta-D-Gal-(1->4)-D-Glc + an N-acyl-sphingoid base (rxn55891)
- H2O + an alpha-mannosylinositol-1-phosphoceramide <=> H+ + a D-mannosyl-alpha-1->6-inositol-1-phosphate + an N-acyl-sphingoid base (rxn56071)
Consumed in:
- CDPethanolamine + an N-acyl-sphingoid base <=> CMP + H+ + an N-acyl-sphingoid 1-phosphoethanolamine (rxn52177)
- UDP-D-galactopyranose + an N-acyl-sphingoid base <=> UDP + H+ + a D-galactosylceramide (rxn52602)
- L-1-phosphatidyl-inositols + an N-acyl-sphingoid base <=> a 1,2-diacyl-sn-glycerol + an inositol-1-phosphoceramide (rxn53923)